MNXR170916: (13S,14R)-13-O-acetyl-1-hydroxy-N-methylcanadine 8-hydroxylase

Reaction: (13S,14R)-13-O-Acetyl-1-hydroxy-cis-N-methylcanadine + reduced [NADPH--hemoprotein reductase] + O2 = oxidized [NADPH--hemoprotein reductase] + (13S,14R)-13-O-Acetyl-1,8-dihydroxy-cis-N-methylcanadine + H2O
Not balanced or not checked.
Compounds:
- (13S,14R)-13-O-Acetyl-1-hydroxy-cis-N-methylcanadine (MNXM103481; keggC:C21588), C23H26NO7, charge 1, SMILES COC1=CC=C2C(=C1OC)C[N@+]1(C)CCC3=C(C(O)=C4OCOC4=C3)[C@@H]1[C@H]2OC(C)=O
- reduced [NADPH--hemoprotein reductase] (MNXM1090405; rheaG:11964)
- O2 (MNXM735438; chebi:15379), O2, charge 0, SMILES O=O
- oxidized [NADPH--hemoprotein reductase] (MNXM1090406; rheaG:11965)
- (13S,14R)-13-O-Acetyl-1,8-dihydroxy-cis-N-methylcanadine (MNXM114453; keggC:C21589), C23H26NO8, charge 1, SMILES COC1=CC=C2C(=C1OC)C(O)[N@+]1(C)CCC3=C(C(O)=C4OCOC4=C3)[C@@H]1[C@H]2OC(C)=O
- H2O (WATER; mnx:WATER), H2O, charge 0, SMILES [H]O[H]
EC numbers: 1.14.14.167 ((13S,14R)-13-O-acetyl-1-hydroxy-N-methylcanadine 8-hydroxylase)

The same reaction in each source database:
- Rhea 57388: (13S,14R)-13-O-acetyl-1-hydroxy-N-methylcanadine + reduced [NADPH--hemoprotein reductase] + O2 = (13S,14R)-13-O-acetyl-1,8-dihydroxy-N-methylcanadine + oxidized [NADPH--hemoprotein reductase] + H2O + H(+)
